Type: protein
Organism: Homo sapiens

Targets:
- [this protein] up-regulates MYBPC3 by phosphorylation at Ser311, Ser284, Ser275, Ser304. PMID 20151718
- [this protein] up-regulates NOS3 by phosphorylation at Ser1177. PMID 11729179
- [this protein] down-regulates BAD by phosphorylation at Ser118, Ser75, Ser99. PMID 10949026, PMID 10230396
- [this protein] down-regulates the activity of BAD by phosphorylation at Ser99. PMID 10949026
- [this protein] down-regulates the activity of PHKA1 by phosphorylation. PMID 10487978
- [this protein] down-regulates the activity of PHKA2 by phosphorylation. PMID 10487978
- [this protein] down-regulates the activity of TENT2 by phosphorylation at Ser116. PMID 31057087

Regulator: PRKACG
Identifier: P22612
Protein name: cAMP-dependent protein kinase catalytic subunit gamma